Reaction: ATP + Thiamine monophosphate <-> ADP + Thiamine diphosphate (SABIO-RK)

Homo sapiens: dTMP kinase (EC 2.7.4.9), DTYMK (P23919). Source: Activity profiles of deoxynucleoside kinases and 5`-nucleotidases in cultured adipocytes and myoblastic cells: insights into mitochondrial toxicity of nucleoside analogs (PMID 15748706).
  - ATP + Thiamine monophosphate => Thiamine diphosphate + ADP; tissue CEM cell; concentration(Thiamine monophosphate) 5e-05 M, concentration(ATP) 0.005 M, specific enz. activity 2.377e-09 ± 8.333e-11 mol s^-1 g^-1
Mus musculus: dTMP kinase (EC 2.7.4.9), Dtymk (P97930). Source: Activity profiles of deoxynucleoside kinases and 5`-nucleotidases in cultured adipocytes and myoblastic cells: insights into mitochondrial toxicity of nucleoside analogs (PMID 15748706).
  - ATP + Thiamine monophosphate => Thiamine diphosphate + ADP; tissue 3T3-L1 cell; concentration(ATP) 0.005 M, concentration(Thiamine monophosphate) 5e-05 M, specific enz. activity 3.667e-09 ± 4.35e-10 mol s^-1 g^-1
  - ATP + Thiamine monophosphate => Thiamine diphosphate + ADP; tissue adipocyte; concentration(ATP) 0.005 M, specific enz. activity 6.422e-09 ± 9.567e-10 mol s^-1 g^-1, concentration(Thiamine monophosphate) 5e-05 M
Rattus norvegicus: dTMP kinase (EC 2.7.4.9). Source: Activity profiles of deoxynucleoside kinases and 5`-nucleotidases in cultured adipocytes and myoblastic cells: insights into mitochondrial toxicity of nucleoside analogs (PMID 15748706).
  - ATP + Thiamine monophosphate => ADP + Thiamine diphosphate; tissue myoblast cell line; concentration(Thiamine monophosphate) 5e-05 M, specific enz. activity 6.98e-09 ± 4.717e-10 mol s^-1 g^-1, concentration(ATP) 0.005 M
  - ATP + Thiamine monophosphate => ADP + Thiamine diphosphate; tissue myoblast cell line; concentration(Thiamine monophosphate) 5e-05 M, concentration(ATP) 0.005 M, specific enz. activity 3.162e-09 ± 2.683e-10 mol s^-1 g^-1
  - ATP + Thiamine monophosphate => Thiamine diphosphate + ADP; tissue myoblast cell line; concentration(ATP) 0.005 M, concentration(Thiamine monophosphate) 5e-05 M, specific enz. activity 2.083e-10 ± 4.5e-11 mol s^-1 g^-1